Curated chemical-gene interactions, Comparative Toxicogenomics Database
Organism: Homo sapiens

Interactions in context:
- FLT4 protein inhibits the reaction [the compound results in decreased phosphorylation of MAPK1 protein] (PMID 21217783)
- FLT4 protein inhibits the reaction [the compound results in decreased phosphorylation of MAPK3 protein] (PMID 21217783)

Effects on cell and tissue processes:
- the compound results in decreased male genitalia morphogenesis, in Genitalia, Male (PMID 28637461)

Compound: Antifungal Agents (MeSH D000935)
